Organism: Homo sapiens
Source: CollecTRI2
Regulator class: DNA-binding transcription factor
Content: signed links from curated resources and from text mining of abstracts (ExTRI2); counts in brackets are statements of an increase or a decrease

Repressed targets (4):
- RIPPLY2 (ripply transcriptional repressor 2): ExTRI2; PMID 17937396
- DLL1 (delta like canonical Notch ligand 1): ExTRI2; PMID 22761566
- LFNG (LFNG O-fucosylpeptide 3-beta-N-acetylglucosaminyltransferase): ExTRI2 (0 up, 4 down); PMID 12783854, 16342160, 17366573
- SPRY4 (sprouty RTK signaling antagonist 4): ExTRI2, NTNU Curated (0 up, 2 down); PMID 19440349

Targets with no sign in the literature, given a positive sign by the database's default rules (4):
- MESP2 (mesoderm posterior bHLH transcription factor 2): ExTRI2; PMID 23465881
- NKD1 (NKD inhibitor of Wnt signaling pathway 1): ExTRI2; PMID 15511637
- DUSP4 (dual specificity phosphatase 4): ExTRI2; PMID 17681139
- HES1 (hes family bHLH transcription factor 1): ExTRI2; PMID 24865153

Regulator: HES7 (hes family bHLH transcription factor 7)
